Schematic representation of a polarized epithelial cell and a neuron
Adaptor proteins involved in polarized sorting. Juan S. Bonifacino. J Cell Biol. 2014 Jan 6;204(1):7-17. PMC3882786, F1

Schematic representation of a polarized epithelial cell and a neuron. (A) The scheme depicts a polarized epithelial cell flanked by two neighboring cells. Tight junctions block the passage of substances through the intercellular space and also serve as a boundary between the apical (blue) and basolateral (red) domains of the plasma membrane. Adherens junctions hold cells together and regulate their proliferation. Vesicular carriers that transport proteins to the apical and basolateral plasma membrane domains are shown to emanate from both the trans-Golgi network (TGN) and recycling endosomes (RE), reflecting polarized sorting in both the biosynthetic and recycling pathways, respectively. Apical carriers are shown to arise from cholesterol- and glycosphingolipid-enriched “raft” domains, whereas basolateral carriers arise from adaptor protein (AP)–enriched “coat” domains. (B) Depiction of a neuron making synapses with two other neurons. Synapses are shown as contacts between an axon terminal and a dendritic spine, but post-synaptic sites also occur on the dendritic shaft or soma. The boundary between the axonal (blue) and somatodendritic (red) domains of the plasma membrane is at the axon initial segment (AIS, green). Axonal and somatodendritic carriers are shown emanating from the TGN and RE, as in epithelial cells. Although both schemes depict polarized sorting occurring by segregation into two types of transport carriers at the TGN/RE, selective retention at or removal from a particular domain of the plasma membrane, as well as transcytosis, also determine polarized distribution of some proteins in both epithelial cells and neurons (; ; ; ). A trans-endosomal route involving transport from the TGN to RE in the biosynthetic pathway has also been demonstrated (). N, nucleus.
